DNA-With-Hypoxanthines (cpd26902) in ModelSEED biochemistry

formula C10H10N4O10P2R2, charge -2; SMILES *OP(=O)([O-])OC[C@H]1O[C@@H](n2cnc3c(=O)[nH]cnc32)C[C@@H]1OP(=O)([O-])O*

Synonyms: a 2'-deoxyinosine in DNA; a hypoxanthine in DNA

MetaCyc DNA-With-Hypoxanthines

Consumed in:
- H2O + DNA-With-Hypoxanthines <=> HYXN + AP-Site-Created (rxn18015, EC 3.2.2.15)
- H2O + DNA-With-Hypoxanthines <=> HYXN + DNA-containing-a-Apyrimidinic-Sites (rxn45063, EC 3.2.2.15)